Relations of Homo sapiens LINC01355 in Comparative Toxicogenomics Database, through Pathway Commons

LINC01355 is affected by gold molecular entity [PMID 34973136].